Streptomyces_clavuligerus_model_Sclav_iLT1021_xml (BioModels MODEL2408210002): Reactions with no subsystem (part 4 of 6)
Organism: Streptomyces clavuligerus
1009 reactions and 940 genes.

- H2O + Phosphatidylglycerophosphate (dihexadecanoyl, n-C16:0) → Phosphate + Phosphatidylglycerol (dihexadecanoyl, n-C16:0) in the cytoplasm. Rxn0684, no gene assigned.
- Glycerol 3-phosphate + CDP-1,2-dihexadec-9-enoylglycerol → H+ + CMP C9H12N3O8P + Phosphatidylglycerophosphate (dihexadec-9-enoyl, n-C16:1) in the cytoplasm. Rxn0692, encoded by SCLAV0621 or SCLAV0758 or SCLAV4642.
- H2O + Phosphatidylglycerophosphate (dihexadec-9-enoyl, n-C16:1) → Phosphate + Phosphatidylglycerol (dihexadec-9-enoyl, n-C16:1) in the cytoplasm. Rxn0685, no gene assigned.
- Glycerol 3-phosphate + CDP-1,2-dioctadecanoylglycerol → H+ + CMP C9H12N3O8P + Phosphatidylglycerophosphate (dioctadecanoyl, n-C18:0) in the cytoplasm. Rxn0693, encoded by SCLAV0621 or SCLAV0758 or SCLAV4642.
- H2O + Phosphatidylglycerophosphate (dioctadecanoyl, n-C18:0) → Phosphate + Phosphatidylglycerol (dioctadecanoyl, n-C18:0) in the cytoplasm. Rxn0686, no gene assigned.
- 12 Glycerol 3-phosphate + 12 CTP C9H12N3O14P3 → 12 Diphosphate + 12 CMP C9H12N3O8P + POLYGP in the cytoplasm. Rxn0942, no gene assigned.
- Glycerol 3-phosphate + 0.294 hpdecACP + 0.094 Myristoyl-ACP (n-C14:0ACP) + 0.057 Cis-octadec-11-enoyl-[acyl-carrier protein] (n-C18:1) + 0.262 Palmitoyl-ACP (n-C16:0ACP) + 0.293 hhpdecACP → ACP + agly3p in the cytoplasm. Rxn0947, no gene assigned.
- 1.244 Glycerol 3-phosphate + 1.677 hpdecACP + 0.05 Myristoyl-ACP (n-C14:0ACP) + 0.014 Cis-octadec-11-enoyl-[acyl-carrier protein] (n-C18:1) + 0.421 Palmitoyl-ACP (n-C16:0ACP) + 1.57 hhpdecACP → 1.244 Phosphate + 3.732 ACP + TAG in the cytoplasm. Rxn0954, no gene assigned.
- H+ + NADH + D-Glyceraldehyde ⇌ Glycerol + NAD+ in the cytoplasm. Rxn0426, encoded by SCLAV4123 or SCLAVp0727 or SCLAV1891 or SCLAV3440 or SCLAV5092.
- NAD+ + Myo-Inositol → H+ + NADH + s_inosose in the cytoplasm. Rxn1025, encoded by SCLAV1993 or SCLAV5650.
- s_inosose → H2O + tcdione in the cytoplasm. Rxn1026, encoded by SCLAV1904.
- H2O + tcdione → 5dgca in the cytoplasm. Rxn1027, encoded by SCLAV1900.
- 5dgca → 5d5kgca in the cytoplasm. Rxn1028, encoded by SCLAV1901.
- ATP C10H12N5O13P3 + 5d5kgca → ADP C10H12N5O10P2 + 2d5kgcap in the cytoplasm. Rxn1029, encoded by SCLAV1903.
- 2d5kgcap → Dihydroxyacetone phosphate + Malonate semialdehyde in the cytoplasm. Rxn1030, encoded by SCLAV1902.
- NAD+ + CoA + Malonate semialdehyde → NADH + CO2 + Acetyl-CoA in the cytoplasm. Rxn0849, encoded by SCLAV1899 or SCLAVp0939.
- D-Glucose 6-phosphate → 1D-myo-Inositol 3-phosphate in the cytoplasm. Rxn1022, encoded by SCLAV2890 or SCLAV5126.
- H2O + 1D-myo-Inositol 3-phosphate → Phosphate + Myo-Inositol in the cytoplasm. Rxn1023, encoded by SCLAV4767 or SCLAV4073.
- ATP C10H12N5O13P3 + H2O + UTP C9H11N2O15P3 + L-Glutamine → 2 H+ + ADP C10H12N5O10P2 + L-Glutamate + Phosphate + CTP C9H12N3O14P3 in the cytoplasm. Rxn0232, encoded by SCLAV0987.
- H2O + CTP C9H12N3O14P3 → H+ + Phosphate + CDP C9H12N3O11P2 in the cytoplasm. Rxn0652, encoded by SCLAV0704 or SCLAV0847 or SCLAV1190 or SCLAV2227 or SCLAV2876 or SCLAV3112 or SCLAV3298 or SCLAV3721 or SCLAV3966 or SCLAV4048 or SCLAV4052 or SCLAV4076 or SCLAV4515 or SCLAV4649 or SCLAV4681 or SCLAV4693 or SCLAV4922.
- H2O + CTP C9H12N3O14P3 → H+ + Diphosphate + CMP C9H12N3O8P in the cytoplasm. Rxn0658, encoded by SCLAV2219.
- 1.87 ATP C10H12N5O13P3 + 0.782 GTP C10H12N5O14P3 + 0.671 UTP C9H11N2O15P3 + 1.068 CTP C9H12N3O14P3 → 1.268 ADP C10H12N5O10P2 + 3.124 Diphosphate + 1.268 Phosphate + RNA in the cytoplasm. Rxn0951, encoded by SCLAV3664 and SCLAV3629 and SCLAV0707 and SCLAV3630.
- ATP C10H12N5O13P3 + UTP C9H11N2O15P3 + Ammonium → 2 H+ + ADP C10H12N5O10P2 + Phosphate + CTP C9H12N3O14P3 in the cytoplasm. Rxn0233, encoded by SCLAV0987.
- H2O + UTP C9H11N2O15P3 → H+ + Diphosphate + UMP C9H11N2O9P in the cytoplasm. Rxn0662, encoded by SCLAV2219.
- Menaquinone 8 + Isobutyryl-CoA → Menaquinol 8 + 2-Methylprop-2-enoyl-CoA in the cytoplasm. Rxn0047, encoded by SCLAV0917 or SCLAV1938 or SCLAV1946 or SCLAVp0938.
- H+ + H2O + 2-Methylprop-2-enoyl-CoA → S 3 Hydroxyisobutyryl CoA C25H38N7O18P3S in the cytoplasm. Rxn0048, encoded by SCLAV0164 or SCLAV1053 or SCLAV1217 or SCLAV3409 or SCLAV3450 or SCLAV3838 or SCLAV4002 or SCLAV4367 or SCLAV4816 or SCLAVp0935 or SCLAVp0937 or SCLAV5210 or SCLAV5221 or SCLAV4844.
- H2O + S 3 Hydroxyisobutyryl CoA C25H38N7O18P3S → H+ + CoA + 3-Hydroxy-2-methylpropanoate in the cytoplasm. Rxn0926, encoded by SCLAV0164 or SCLAV1053 or SCLAV1217 or SCLAV3409 or SCLAV3450 or SCLAV3838 or SCLAV4002 or SCLAV4367 or SCLAV4816 or SCLAVp0935 or SCLAVp0937 or SCLAV5221 or SCLAV4844.
- NAD+ + 3-Hydroxy-2-methylpropanoate → 2 H+ + NADH + 2-Methyl-3-oxopropanoate in the cytoplasm. Rxn0049, encoded by SCLAV1880 or SCLAV5433 or SCLAV5561 or SCLAVp0936 or SCLAVp0994.
- NAD+ + CoA + 2-Methyl-3-oxopropanoate → NADH + CO2 + Propanoyl-CoA in the cytoplasm. Rxn0050, encoded by SCLAV1899 or SCLAVp0939.
- ATP C10H12N5O13P3 + Propanoyl-CoA + Bicarbonate → H+ + ADP C10H12N5O10P2 + Phosphate + mmcoa_S in the cytoplasm. Rxn0035, encoded by SCLAV1943 or SCLAV3405 or SCLAV3406 or SCLAV3834 or SCLAV4484.
- H+ + mmcoa_S → CO2 + Propanoyl-CoA in the cytoplasm. Rxn0113, encoded by SCLAV1943 or SCLAV3405 or SCLAV3406 or SCLAV3834 or SCLAV4484 or SCLAV1944.
- Menaquinone 8 + Propanoyl-CoA → Menaquinol 8 + Propenoyl-CoA in the cytoplasm. Rxn0115, encoded by SCLAV0917 or SCLAV1938.
- Propenoyl-CoA ⇌ 3-Hydroxypropionyl-CoA in the cytoplasm. Rxn0116, encoded by SCLAV0164 or SCLAV1053 or SCLAV1217 or SCLAV3409 or SCLAV3450 or SCLAV3838 or SCLAV4002 or SCLAV4367 or SCLAV4816 or SCLAVp0935 or SCLAVp0937 or SCLAV5221 or SCLAV4844.
- H2O + Propanoyl-CoA + Oxaloacetate → H+ + CoA + 2-Methylcitrate in the cytoplasm. Rxn0607, encoded by SCLAV1907 or SCLAV3411 or SCLAV4705 or SCLAVp0015.
- 2-Methylcitrate → H2O + Cis-2-Methylaconitate in the cytoplasm. Rxn0605, encoded by SCLAVp0017.
- H2O + Cis-2-Methylaconitate → Methylisocitrate in the cytoplasm. Rxn0892, encoded by SCLAVp0017.
- 2-Methylcitrate → Succinate + Pyruvate in the cytoplasm. Rxn0757, encoded by SCLAVp0016.
- Phosphate + Propanoyl-CoA → CoA + Propanoyl phosphate in the cytoplasm. Rxn0705, encoded by SCLAV4331.
- H2O + Thiamine diphosphate → H+ + Phosphate + Thiamin monophosphate in the cytoplasm. Rxn1021, encoded by SCLAV2013.
- CO2 + 5-amino-1-(5-phospho-D-ribosyl)imidazole ⇌ H+ + 5-amino-1-(5-phospho-D-ribosyl)imidazole-4-carboxylate in the cytoplasm. Rxn0816, encoded by SCLAV2160 or SCLAV2161.
- ATP C10H12N5O13P3 + L-Aspartate + 5-amino-1-(5-phospho-D-ribosyl)imidazole-4-carboxylate ⇌ H+ + ADP C10H12N5O10P2 + Phosphate + (S)-2-[5-Amino-1-(5-phospho-D-ribosyl)imidazole-4-carboxamido]succinate in the cytoplasm. Rxn0255, encoded by SCLAV1876 or SCLAV3092.
- ATP C10H12N5O13P3 + H2O + L-Glutamine + N2-Formyl-N1-(5-phospho-D-ribosyl)glycinamide → 2 H+ + ADP C10H12N5O10P2 + L-Glutamate + Phosphate + 2-(Formamido)-N1-(5-phospho-D-ribosyl)acetamidine in the cytoplasm. Rxn0896, encoded by SCLAV3098 or SCLAV3099 or SCLAV3100.
- H+ + H2O + Adenine → Ammonium + Hypoxanthine in the cytoplasm. Rxn0804, encoded by SCLAV1721 or SCLAV3621 or SCLAV3807 or SCLAV4573 or SCLAV5078.
- 8 Isopentenyl diphosphate + Farnesyl diphosphate → 8 Diphosphate + Undecaprenyl diphosphate in the cytoplasm. Rxn0743, encoded by SCLAV1703 or SCLAV3930 or SCLAVp1172.
- H2O + Undecaprenyl diphosphate → H+ + Phosphate + Undecaprenyl phosphate in the cytoplasm. Rxn0742, encoded by SCLAV0574.
- Undecaprenyl phosphate + Uridine 5''-diphospho-{beta}-4-deoxy-4-formamido-L-arabinose → UDP C9H11N2O12P2 + Undecaprenyl phosphate-4-amino-4-formyl-L-arabinose in the cytoplasm. Rxn0749, encoded by SCLAV5542.
- H+ + NADH + 1-hydroxy-2-methyl-2-(E)-butenyl 4-diphosphate → NAD+ + H2O + Isopentenyl diphosphate in the cytoplasm. Rxn0589, encoded by SCLAV3957.
- Isopentenyl diphosphate + All-trans-Octaprenyl diphosphate (5 repeating units) → Diphosphate + All-trans-Heptaprenyl diphosphate in the cytoplasm. Rxn0310, encoded by SCLAV3580.
- Isopentenyl diphosphate + All-trans-Heptaprenyl diphosphate → Diphosphate + All-trans-Octaprenyl diphosphate in the cytoplasm. Rxn0311, encoded by SCLAV3580.
- NADH + 2-C-methyl-D-erythritol 2,4-cyclodiphosphate → NAD+ + H2O + 1-hydroxy-2-methyl-2-(E)-butenyl 4-diphosphate in the cytoplasm. Rxn0620, encoded by SCLAV4592.
- H+ + Phosphatidylserine (dioctadec-11-enoyl, n-C18:1) → CO2 + Phosphatidylethanolamine (dioctadec-11-enoyl, n-C18:1) in the cytoplasm. Rxn0296, encoded by SCLAV5055.
- 14 NADPH + 7 Malonyl-[acyl-carrier protein] + ppACP → 7 CO2 + 14 NADP+ + 7 ACP + hhpdecACP in the cytoplasm. Rxn0946, no gene assigned.
- H+ + Malonyl-[acyl-carrier protein] + Decanoyl-ACP (n-C10:0ACP) → CO2 + ACP + 3-Oxododecanoyl-[acyl-carrier protein] in the cytoplasm. Rxn0367, encoded by SCLAVp0566 or SCLAV1628 or SCLAVp0511 or SCLAV0454 or SCLAV1626 or SCLAV5117 or SCLAVp0514.
- H+ + NADPH + 3-Oxododecanoyl-[acyl-carrier protein] ⇌ NADP+ + (R)-3-Hydroxydodecanoyl-[acyl-carrier protein] in the cytoplasm. Rxn0355, encoded by SCLAV0586 or SCLAV0587 or SCLAV1028 or SCLAV1225 or SCLAV5413 or SCLAVp1138 or SCLAV0552 or SCLAV1047 or SCLAV1280 or SCLAV1404 or SCLAV1437 or SCLAV1865 or SCLAV1875 or SCLAV2295 or SCLAV5309 or SCLAV5458 or SCLAV5600 or SCLAVp0681 or SCLAVp1002 or SCLAVp1083 or SCLAVp1236 or SCLAVp1484 or SCLAVp1580 or SCLAVp0511 or SCLAV0454 or SCLAV1626 or SCLAV5117 or SCLAVp0514.
- H+ + Malonyl-[acyl-carrier protein] + Dodecanoyl-ACP (n-C12:0ACP) → CO2 + ACP + 3-Oxotetradecanoyl-[acyl-carrier protein] in the cytoplasm. Rxn0368, encoded by SCLAVp0566 or SCLAV1628 or SCLAVp0511 or SCLAV0454 or SCLAV1626 or SCLAV5117 or SCLAVp0514.
- H+ + NADPH + 3-Oxotetradecanoyl-[acyl-carrier protein] ⇌ NADP+ + (R)-3-Hydroxytetradecanoyl-[acyl-carrier protein] in the cytoplasm. Rxn0357, encoded by SCLAV0586 or SCLAV0587 or SCLAV1028 or SCLAV1225 or SCLAV5413 or SCLAVp1138 or SCLAV0552 or SCLAV1047 or SCLAV1280 or SCLAV1404 or SCLAV1437 or SCLAV1865 or SCLAV1875 or SCLAV2295 or SCLAV5309 or SCLAV5458 or SCLAV5600 or SCLAVp0681 or SCLAVp1002 or SCLAVp1083 or SCLAVp1236 or SCLAVp1484 or SCLAVp1580 or SCLAVp0511 or SCLAV0454 or SCLAV1626 or SCLAV5117 or SCLAVp0514.
- H+ + Myristoyl-ACP (n-C14:0ACP) + Malonyl-[acyl-carrier protein] → CO2 + ACP + 3-Oxohexadecanoyl-[acyl-carrier protein] in the cytoplasm. Rxn0369, encoded by SCLAVp0566 or SCLAV1628 or SCLAVp0511 or SCLAV0454 or SCLAV1626 or SCLAV5117 or SCLAVp0514.
- H+ + NADPH + 3-Oxohexadecanoyl-[acyl-carrier protein] ⇌ NADP+ + R-3-hydroxypalmitoyl-[acyl-carrier protein] in the cytoplasm. Rxn0359, encoded by SCLAV0586 or SCLAV0587 or SCLAV1028 or SCLAV1225 or SCLAV5413 or SCLAVp1138 or SCLAV0552 or SCLAV1047 or SCLAV1280 or SCLAV1404 or SCLAV1437 or SCLAV1865 or SCLAV1875 or SCLAV2295 or SCLAV5309 or SCLAV5458 or SCLAV5600 or SCLAVp0681 or SCLAVp1002 or SCLAVp1083 or SCLAVp1236 or SCLAVp1484 or SCLAVp1580 or SCLAVp0511 or SCLAV0454 or SCLAV1626 or SCLAV5117 or SCLAVp0514.
- H+ + Palmitoyl-ACP (n-C16:0ACP) + Malonyl-[acyl-carrier protein] → CO2 + ACP + 3-Oxooctadecanoyl-[acyl-carrier protein] in the cytoplasm. Rxn0370, encoded by SCLAVp0566 or SCLAV1628 or SCLAVp0511 or SCLAV0454 or SCLAV1626 or SCLAV5117 or SCLAVp0514.
- H+ + NADPH + 3-Oxooctadecanoyl-[acyl-carrier protein] ⇌ NADP+ + (R)-3-Hydroxyoctadecanoyl-[acyl-carrier protein] in the cytoplasm. Rxn0361, encoded by SCLAV0586 or SCLAV0587 or SCLAV1028 or SCLAV1225 or SCLAV5413 or SCLAVp1138 or SCLAV0552 or SCLAV1047 or SCLAV1280 or SCLAV1404 or SCLAV1437 or SCLAV1865 or SCLAV1875 or SCLAV2295 or SCLAV5309 or SCLAV5458 or SCLAV5600 or SCLAVp0681 or SCLAVp1002 or SCLAVp1083 or SCLAVp1236 or SCLAVp1484 or SCLAVp1580 or SCLAVp0511 or SCLAV0454 or SCLAV1626 or SCLAV5117 or SCLAVp0514.
- H+ + Malonyl-[acyl-carrier protein] + Cis-hexadec-9-enoyl-[acyl-carrier protein] (n-C16:1) → CO2 + ACP + 3-oxo-cis-vacc-11-enoyl-[acyl-carrier protein] in the cytoplasm. Rxn0371, encoded by SCLAVp0566 or SCLAV1628 or SCLAVp0511 or SCLAV0454 or SCLAV1626 or SCLAV5117 or SCLAVp0514.
- H+ + NADPH + 3-oxo-cis-vacc-11-enoyl-[acyl-carrier protein] → NADP+ + (R)-3-hydroxy-cis-vacc-11-enoyl-[acyl-carrier protein] in the cytoplasm. Rxn0362, encoded by SCLAV0586 or SCLAV0587 or SCLAV1028 or SCLAV1225 or SCLAV5413 or SCLAVp1138 or SCLAV0552 or SCLAV1047 or SCLAV1280 or SCLAV1404 or SCLAV1437 or SCLAV1865 or SCLAV1875 or SCLAV2295 or SCLAV5309 or SCLAV5458 or SCLAV5600 or SCLAVp0681 or SCLAVp1002 or SCLAVp1083 or SCLAVp1236 or SCLAVp1484 or SCLAVp1580 or SCLAVp0511 or SCLAV0454 or SCLAV1626 or SCLAV5117 or SCLAVp0514.
- H+ + Malonyl-[acyl-carrier protein] + Butyryl-ACP (n-C4:0ACP) → CO2 + ACP + 3-Oxohexanoyl-[acyl-carrier protein] in the cytoplasm. Rxn0372, encoded by SCLAVp0566 or SCLAV1628 or SCLAVp0511 or SCLAV0454 or SCLAV1626 or SCLAV5117 or SCLAVp0514.
- H+ + NADPH + 3-Oxohexanoyl-[acyl-carrier protein] ⇌ NADP+ + (R)-3-Hydroxyhexanoyl-[acyl-carrier protein] in the cytoplasm. Rxn0364, encoded by SCLAV0586 or SCLAV0587 or SCLAV1028 or SCLAV1225 or SCLAV5413 or SCLAVp1138 or SCLAV0552 or SCLAV1047 or SCLAV1280 or SCLAV1404 or SCLAV1437 or SCLAV1865 or SCLAV1875 or SCLAV2295 or SCLAV5309 or SCLAV5458 or SCLAV5600 or SCLAVp0681 or SCLAVp1002 or SCLAVp1083 or SCLAVp1236 or SCLAVp1484 or SCLAVp1580 or SCLAVp0511 or SCLAV0454 or SCLAV1626 or SCLAV5117 or SCLAVp0514.
- H+ + Malonyl-[acyl-carrier protein] + Hexanoyl-ACP (n-C6:0ACP) → CO2 + ACP + 3-Oxooctanoyl-[acyl-carrier protein] in the cytoplasm. Rxn0373, encoded by SCLAVp0566 or SCLAV1628 or SCLAVp0511 or SCLAV0454 or SCLAV1626 or SCLAV5117 or SCLAVp0514.
- H+ + NADPH + 3-Oxooctanoyl-[acyl-carrier protein] ⇌ NADP+ + (R)-3-Hydroxyoctanoyl-[acyl-carrier protein] in the cytoplasm. Rxn0365, encoded by SCLAV0586 or SCLAV0587 or SCLAV1028 or SCLAV1225 or SCLAV5413 or SCLAVp1138 or SCLAV0552 or SCLAV1047 or SCLAV1280 or SCLAV1404 or SCLAV1437 or SCLAV1865 or SCLAV1875 or SCLAV2295 or SCLAV5309 or SCLAV5458 or SCLAV5600 or SCLAVp0681 or SCLAVp1002 or SCLAVp1083 or SCLAVp1236 or SCLAVp1484 or SCLAVp1580 or SCLAVp0511 or SCLAV0454 or SCLAV1626 or SCLAV5117 or SCLAVp0514.
- 3 H+ + 2 NADPH + Malonyl-[acyl-carrier protein] + Octanoyl-ACP (n-C8:0ACP) → H2O + CO2 + 2 NADP+ + ACP + Decanoyl-ACP (n-C10:0ACP) in the cytoplasm. Rxn0862, encoded by SCLAV1628 or SCLAVp0566 or SCLAVp0511 or SCLAV0454 or SCLAV1626 or SCLAV5117 or SCLAVp0514.
- 3 H+ + 2 NADPH + Malonyl-[acyl-carrier protein] + Decanoyl-ACP (n-C10:0ACP) → H2O + CO2 + 2 NADP+ + ACP + Dodecanoyl-ACP (n-C12:0ACP) in the cytoplasm. Rxn0863, encoded by SCLAV1628 or SCLAVp0566 or SCLAVp0511 or SCLAV0454 or SCLAV1626 or SCLAV5117 or SCLAVp0514.
- Dodecanoyl-ACP (n-C12:0ACP) + 1-dodecanoyl-sn-glycerol 3-phosphate → ACP + 1,2-didodecanoyl-sn-glycerol 3-phosphate in the cytoplasm. Rxn0409, encoded by SCLAV0517 or SCLAV0791 or SCLAV1336.
- Dodecanoyl-ACP (n-C12:0ACP) + KDO(2)-lipid IV(A) → ACP + KDO(2)-lipid IV(A) with laurate in the cytoplasm. Rxn0516, encoded by SCLAV0265 or SCLAV0579 or SCLAV0757 or SCLAV4915 or SCLAV4916 or SCLAV5719.
- 3 H+ + 2 NADPH + Malonyl-[acyl-carrier protein] + Dodecanoyl-ACP (n-C12:0ACP) → H2O + CO2 + 2 NADP+ + ACP + Myristoyl-ACP (n-C14:0ACP) in the cytoplasm. Rxn0864, encoded by SCLAV1628 or SCLAVp0566 or SCLAVp0511 or SCLAV0454 or SCLAV1626 or SCLAV5117 or SCLAVp0514.
- Myristoyl-ACP (n-C14:0ACP) + 1-tetradecanoyl-sn-glycerol 3-phosphate → ACP + 1,2-ditetradecanoyl-sn-glycerol 3-phosphate in the cytoplasm. Rxn0410, encoded by SCLAV0517 or SCLAV0791 or SCLAV1336.
- 3 H+ + 2 NADPH + Myristoyl-ACP (n-C14:0ACP) + Malonyl-[acyl-carrier protein] → H2O + CO2 + 2 NADP+ + ACP + Palmitoyl-ACP (n-C16:0ACP) in the cytoplasm. Rxn0866, encoded by SCLAV1628 or SCLAVp0566 or SCLAVp0511 or SCLAV0454 or SCLAV1626 or SCLAV5117 or SCLAVp0514.
- Palmitoyl-ACP (n-C16:0ACP) + 1-hexadecanoyl-sn-glycerol 3-phosphate → ACP + 1,2-dihexadecanoyl-sn-glycerol 3-phosphate in the cytoplasm. Rxn0412, encoded by SCLAV0517 or SCLAV0791 or SCLAV1336.
- 3 H+ + 2 NADPH + Palmitoyl-ACP (n-C16:0ACP) + Malonyl-[acyl-carrier protein] → H2O + CO2 + 2 NADP+ + ACP + Octadecanoyl-ACP (n-C18:0ACP) in the cytoplasm. Rxn0868, encoded by SCLAV1628 or SCLAVp0566 or SCLAVp0511 or SCLAV0454 or SCLAV1626 or SCLAV5117 or SCLAVp0514.
- Octadecanoyl-ACP (n-C18:0ACP) + 1-octadecanoyl-sn-glycerol 3-phosphate → ACP + 1,2-dioctadecanoyl-sn-glycerol 3-phosphate in the cytoplasm. Rxn0414, encoded by SCLAV0517 or SCLAV0791 or SCLAV1336.
- 4 H+ + 3 NADPH + O2 + Palmitoyl-ACP (n-C16:0ACP) + Malonyl-[acyl-carrier protein] → 3 H2O + CO2 + 3 NADP+ + ACP + Cis-octadec-11-enoyl-[acyl-carrier protein] (n-C18:1) in the cytoplasm. Rxn0869, encoded by SCLAV1628 or SCLAVp0566 or SCLAVp0511 or SCLAV0454 or SCLAV1626 or SCLAV5117 or SCLAVp0514.
- Cis-octadec-11-enoyl-[acyl-carrier protein] (n-C18:1) + 1-octadec-11-enoyl-sn-glycerol 3-phosphate → ACP + 1,2-dioctadec-11-enoyl-sn-glycerol 3-phosphate in the cytoplasm. Rxn0415, encoded by SCLAV0517 or SCLAV0791 or SCLAV1336.
- 5 H+ + 4 NADPH + 2 O2 + Palmitoyl-ACP (n-C16:0ACP) + Malonyl-[acyl-carrier protein] → 5 H2O + CO2 + 4 NADP+ + ACP + Octadecynoyl ACP n C182ACP C29H51N2O8PRS in the cytoplasm. Rxn0870, encoded by SCLAV1628 or SCLAVp0566 or SCLAVp0511 or SCLAV0454 or SCLAV1626 or SCLAV5117 or SCLAVp0514.
- 4 H+ + 3 NADPH + O2 + Myristoyl-ACP (n-C14:0ACP) + Malonyl-[acyl-carrier protein] → 3 H2O + CO2 + 3 NADP+ + ACP + Cis-hexadec-9-enoyl-[acyl-carrier protein] (n-C16:1) in the cytoplasm. Rxn0867, encoded by SCLAV1628 or SCLAVp0566 or SCLAVp0511 or SCLAV0454 or SCLAV1626 or SCLAV5117 or SCLAVp0514.
- Cis-hexadec-9-enoyl-[acyl-carrier protein] (n-C16:1) + 1-hexadec-9-enoyl-sn-glycerol 3-phosphate → ACP + 1,2-dihexadec-9-enoyl-sn-glycerol 3-phosphate in the cytoplasm. Rxn0413, encoded by SCLAV0517 or SCLAV0791 or SCLAV1336.
- 4 H+ + 3 NADPH + O2 + Malonyl-[acyl-carrier protein] + Dodecanoyl-ACP (n-C12:0ACP) → 3 H2O + CO2 + 3 NADP+ + ACP + Cis-tetradec-7-enoyl-[acyl-carrier protein] (n-C14:1) in the cytoplasm. Rxn0865, encoded by SCLAV1628 or SCLAVp0566 or SCLAVp0511 or SCLAV0454 or SCLAV1626 or SCLAV5117 or SCLAVp0514.
- 1-tetradec-7-enoyl-sn-glycerol 3-phosphate + Cis-tetradec-7-enoyl-[acyl-carrier protein] (n-C14:1) → ACP + 1,2-ditetradec-7-enoyl-sn-glycerol 3-phosphate in the cytoplasm. Rxn0411, encoded by SCLAV0517 or SCLAV0791 or SCLAV1336.
- 9 H+ + 6 NADPH + 3 Malonyl-[acyl-carrier protein] + Acetyl-ACP → 3 H2O + 3 CO2 + 6 NADP+ + 3 ACP + Octanoyl-ACP (n-C8:0ACP) in the cytoplasm. Rxn0880, encoded by SCLAV1628 or SCLAVp0566 or SCLAVp0511 or SCLAV0454 or SCLAV1626 or SCLAV5117 or SCLAVp0514.
- H+ + L-Aspartate → CO2 + Beta-Alanine in the cytoplasm. Rxn0051, encoded by SCLAVp0287.
- ATP C10H12N5O13P3 + H2O + L-Aspartate + L-Glutamine → H+ + Diphosphate + L-Glutamate + AMP C10H12N5O7P + L-Asparagine in the cytoplasm. Rxn0173, encoded by SCLAV5649.
- H2O + L-Asparagine → Ammonium + L-Aspartate in the cytoplasm. Rxn0447, encoded by SCLAV2932.
- ATP C10H12N5O13P3 + L-Aspartate → ADP C10H12N5O10P2 + 4-Phospho-L-aspartate in the cytoplasm. Rxn0174, encoded by SCLAV2614.
- H+ + NADPH + 4-Phospho-L-aspartate → NADP+ + Phosphate + L-Aspartate 4-semialdehyde in the cytoplasm. Rxn0175, encoded by SCLAV1812 or SCLAV2613.
- H+ + NADPH + L-Aspartate 4-semialdehyde ⇌ NADP+ + L-Homoserine in the cytoplasm. Rxn0176, encoded by SCLAV4250.
- ATP C10H12N5O13P3 + L-Homoserine → H+ + ADP C10H12N5O10P2 + O-Phospho-L-homoserine in the cytoplasm. Rxn0177, encoded by SCLAV4252.
- H2O + O-Phospho-L-homoserine → Phosphate + L-Threonine in the cytoplasm. Rxn0178, encoded by SCLAV3250 or SCLAV4251 or SCLAV4480.
- L-Threonine → Glycine + Acetaldehyde in the cytoplasm. Rxn0053, encoded by SCLAV0295.
- NAD+ + H2O + Acetaldehyde → 2 H+ + NADH + Acetate in the cytoplasm. Rxn0105, encoded by SCLAV4212 or SCLAV5677.
- H+ + NADH + Acetaldehyde ⇌ NAD+ + Ethanol in the cytoplasm. Rxn0109, encoded by SCLAV4123 or SCLAVp0727 or SCLAV1891 or SCLAV3440 or SCLAV5092.
- H2O + NADP+ + Acetaldehyde → 2 H+ + NADPH + Acetate in the cytoplasm. Rxn0427, encoded by SCLAV4212 or SCLAV5677 or SCLAV4588 or SCLAV1554 or SCLAV1555 or SCLAV3274 or SCLAV3483 or SCLAV3817 or SCLAV3818.
- NAD+ + L-Threonine → H+ + NADH + L-2-Amino-3-oxobutanoate in the cytoplasm. Rxn0054, encoded by SCLAV5690.
- NADP+ + L-Allo-threonine ⇌ H+ + NADPH + L-2-Amino-3-oxobutanoate in the cytoplasm. Rxn1048, no gene assigned.
- L-Threonine → Ammonium + 2-Oxobutanoate in the cytoplasm. Rxn0163, encoded by SCLAV3856 or SCLAVp0803 or SCLAVp1069.
- ATP C10H12N5O13P3 + L-Threonine + TRNA(Thr) → Diphosphate + AMP C10H12N5O7P + L-Threonyl-tRNA(Thr) in the cytoplasm. Rxn0726, encoded by SCLAV0764.
- Carbamoyl phosphate + L-Aspartate → H+ + Phosphate + N-Carbamoyl-L-aspartate in the cytoplasm. Rxn0225, encoded by SCLAV0716.
- H+ + N-Carbamoyl-L-aspartate ⇌ H2O + dhor_S in the cytoplasm. Rxn0226, encoded by SCLAV0715.
- dhor_S + Ubiquinone-8 → Orotate C5H3N2O4 + Ubiquinol-8 in the cytoplasm. Rxn0478, encoded by SCLAV0711.
- L-Aspartate + O2 → H+ + Hydrogen peroxide + Iminoaspartate in the cytoplasm. Rxn0320, encoded by SCLAV2394.
- L-Aspartate + Ubiquinone-8 → H+ + Iminoaspartate + Ubiquinol-8 in the cytoplasm. Rxn0449, encoded by SCLAV2394.
- Menaquinone 8 + L-Aspartate → H+ + Menaquinol 8 + Iminoaspartate in the cytoplasm. Rxn0450, encoded by SCLAV2394.
- ATP C10H12N5O13P3 + L-Aspartate + TRNA(Asp) → Diphosphate + AMP C10H12N5O7P + L-Aspartyl-tRNA(Asp) in the cytoplasm. Rxn0451, encoded by SCLAV3013 or SCLAV3084.
- H2O + L-Aspartate + O2 → Ammonium + Oxaloacetate + Hydrogen peroxide in the cytoplasm. Rxn0827, encoded by SCLAVp1117 or SCLAV0688.
- H+ + Oxaloacetate → CO2 + Pyruvate in the cytoplasm. Rxn0665, encoded by SCLAV1532.
- ATP C10H12N5O13P3 + L-Asparagine + TRNA Asn C10H17O10PR2 → Diphosphate + AMP C10H12N5O7P + L-Asparaginyl-tRNA(Asn) in the cytoplasm. Rxn0448, encoded by SCLAV3013 or SCLAV3084.
- NAD+ + H2O + L-Isoleucine → H+ + NADH + Ammonium + (S)-3-Methyl-2-oxopentanoate in the cytoplasm. Rxn0028, encoded by SCLAV3108.
- ATP C10H12N5O13P3 + L-Isoleucine + TRNA(Ile) → Diphosphate + AMP C10H12N5O7P + L-Isoleucyl-tRNA(Ile) in the cytoplasm. Rxn0588, encoded by SCLAV1285.
- H2O + L-Isoleucine + O2 → Ammonium + (S)-3-Methyl-2-oxopentanoate + Hydrogen peroxide in the cytoplasm. Rxn0927, encoded by SCLAVp1117 or SCLAV0688.
- ATP C10H12N5O13P3 + Ammonium + Deamino-NAD+ → H+ + NAD+ + Diphosphate + AMP C10H12N5O7P in the cytoplasm. Rxn0801, encoded by SCLAV1480.
- Nicotinate D-ribonucleotide + 5,6-Dimethylbenzimidazole → H+ + Nicotinate + N1-(5-Phospho-alpha-D-ribosyl)-5,6-dimethylbenzimidazole in the cytoplasm. Rxn0635, encoded by SCLAV0780 or SCLAV1394.
- H2O + N1-(5-Phospho-alpha-D-ribosyl)-5,6-dimethylbenzimidazole → Phosphate + N1-(alpha-D-ribosyl)-5,6-dimethylbenzimidazole in the cytoplasm. Rxn0709, encoded by SCLAV1747 or SCLAV1803 or SCLAV1867 or SCLAV2680 or SCLAV3219 or SCLAV4281.
- H2O + Nicotinamide ⇌ Ammonium + Nicotinate in the cytoplasm. Rxn0322, encoded by SCLAV2032 or SCLAV5050.
- Alpha-D-Ribose 1-phosphate + Nicotinate → Phosphate + Nicotinate D-ribonucleoside in the cytoplasm. Rxn0325, encoded by SCLAV3825.
- NAD+ + H2O + L-Lactaldehyde ⇌ 2 H+ + NADH + L-Lactate in the cytoplasm. Rxn0808, encoded by SCLAV4212 or SCLAV5677 or SCLAV4588 or SCLAV1554 or SCLAV1555 or SCLAV3274 or SCLAV3483 or SCLAV3817 or SCLAV3818.
- O2 + L-Lactate → H2O + CO2 + Acetate in the cytoplasm. Rxn0898, encoded by SCLAV5224 or SCLAVp1562.
- D-Fructose 6-phosphate + L-Glutamine → L-Glutamate + D-Glucosamine 6-phosphate in the cytoplasm. Rxn0315, encoded by SCLAV1955 or SCLAV3673 or SCLAV4098.
- H2O + D-Glucosamine 6-phosphate → D-Fructose 6-phosphate + Ammonium in the cytoplasm. Rxn0316, encoded by SCLAV0238 or SCLAV3256.
- D-Glucosamine 1-phosphate ⇌ D-Glucosamine 6-phosphate in the cytoplasm. Rxn0678, encoded by SCLAV3671.
- C'-(3-Indolyl)-glycerol 3-phosphate → Glyceraldehyde 3-phosphate + Indole in the cytoplasm. Rxn0731, encoded by SCLAV1243 or SCLAV1244 or SCLAVp1298.
- Chorismate ⇌ Prephenate in the cytoplasm. Rxn0221, encoded by SCLAV0975 or SCLAV1209 or SCLAV3273.
- H+ + Prephenate → H2O + CO2 + Phenylpyruvate in the cytoplasm. Rxn0222, encoded by SCLAV2840.
- O2 + Phenylpyruvate → CO2 + 2hpac in the cytoplasm. Rxn0911, encoded by SCLAV2046.
- NAD+ + Prephenate → NADH + CO2 + 3-(4-Hydroxyphenyl)pyruvate in the cytoplasm. Rxn0223, encoded by SCLAV0975 or SCLAV1209 or SCLAV3273.
- NADP+ + Prephenate → CO2 + NADPH + 3-(4-Hydroxyphenyl)pyruvate in the cytoplasm. Rxn0915, encoded by SCLAV3193.
- L-Glutamine + Chorismate → L-Glutamate + 4-amino-4-deoxychorismate in the cytoplasm. Rxn0346, encoded by SCLAV2943.
- 4-amino-4-deoxychorismate → H+ + Pyruvate + 4-Aminobenzoate in the cytoplasm. Rxn0931, encoded by SCLAV0775.
- 2 Amino 4 hydroxy 6 hydroxymethyl 7 8 dihydropteridine diphosphate C7H8N5O8P2 + 4-Aminobenzoate → Diphosphate + Dihydropteroate in the cytoplasm. Rxn0347, encoded by SCLAV2407 or SCLAV3999.
- 2 Amino 4 hydroxy 6 hydroxymethyl 7 8 dihydropteridine C7H9N5O2 + 4-Aminobenzoate → H2O + Dihydropteroate in the cytoplasm. Rxn0348, encoded by SCLAV2407 or SCLAV3999.
- Chorismate ⇌ Isochorismate in the cytoplasm. Rxn0933, no gene assigned.
- NAD+ + H2O + L-Valine → H+ + NADH + Ammonium + 3-Methyl-2-oxobutanoate in the cytoplasm. Rxn0044, encoded by SCLAV3108.
- ATP C10H12N5O13P3 + L-Valine + TRNA(Val) → Diphosphate + AMP C10H12N5O7P + L-Valyl-tRNA(Val) in the cytoplasm. Rxn0754, encoded by SCLAV1782.
- L-Proline + FAD → H+ + 1-Pyrroline-5-carboxylate + FADH2 in the cytoplasm. Rxn0703, encoded by SCLAV4445.
- ATP C10H12N5O13P3 + L-Proline + TRNA(Pro) → Diphosphate + AMP C10H12N5O7P + L-Prolyl-tRNA(Pro) in the cytoplasm. Rxn0704, encoded by SCLAV4595.
- 2 ATP C10H12N5O13P3 + H2O + Bicarbonate + L-Glutamine → 2 H+ + 2 ADP C10H12N5O10P2 + L-Glutamate + Phosphate + Carbamoyl phosphate in the cytoplasm. Rxn0156, encoded by SCLAV0712 and SCLAV0713.
- Isocitrate → Succinate + Glyoxylate in the cytoplasm. Rxn0135, encoded by SCLAVp0927.
- Citrate → Oxaloacetate + Acetate in the cytoplasm. Rxn0103, encoded by SCLAV1239 or SCLAV5058.
- NAD+ + 3-Phospho-D-glycerate → H+ + NADH + 3-Phosphohydroxypyruvate in the cytoplasm. Rxn0190, encoded by SCLAV4442 or SCLAV1805 or SCLAV3694 or SCLAV4436 or SCLAV5483.
- 3-Phospho-D-glyceroyl phosphate ⇌ H+ + 2 3 Disphospho D glycerate C3H3O10P2 in the cytoplasm. Rxn0797, encoded by SCLAV1747 or SCLAV1803 or SCLAV1867 or SCLAV2680 or SCLAV3219 or SCLAV4281.
- NAD+ + D-Glyceraldehyde + H2O → 2 H+ + NADH + glyc_R in the cytoplasm. Rxn0003, encoded by SCLAV4212 or SCLAV5677.
- ATP C10H12N5O13P3 + glyc_R → H+ + ADP C10H12N5O10P2 + 3-Phospho-D-glycerate in the cytoplasm. Rxn0004, encoded by SCLAV1360 or SCLAV5053.
- ATP C10H12N5O13P3 + glyc_R → H+ + ADP C10H12N5O10P2 + D-Glycerate 2-phosphate in the cytoplasm. Rxn0561, encoded by SCLAV1360 or SCLAV5053.
- ATP C10H12N5O13P3 + D-Gluconate → H+ + ADP C10H12N5O10P2 + 6-Phospho-D-gluconate in the cytoplasm. Rxn0015, encoded by SCLAV0909.
- H2O + salc6p → 4hba + Beta D glucose 6 phosphate C6H11O9P in the cytoplasm. Rxn0016, encoded by SCLAV0249 or SCLAV1830.
- H2O + Lactose C12H22O11 → D-Galactose + D-Glucose in the cytoplasm. Rxn0019, encoded by SCLAV1211.